a 3-oxooctadecanoyl-[acp domain within a fatty acid synthase] (cpd48498) in ModelSEED biochemistry

formula C32H58N3O10PR2S, charge 0; SMILES *[NH2+][C@@H](COP(=O)([O-])OCC(C)(C)[C@@H](O)C(=O)NCCC(=O)NCCSC(=O)CC(=O)CCCCCCCCCCCCCCC)C(*)=O

MetaCyc 3-oxo-octadecanoyl-TYPE-I-FAS-ACPs

Formed in:
- H+ + Malonyl-CoA + a palmitoyl-[acp domain within a fatty acid synthase] <=> CoA + CO2 + a 3-oxooctadecanoyl-[acp domain within a fatty acid synthase] (rxn57792)
- NADP + a (3R)-3-hydroxyoctadecanoyl-[acp domain within a fatty acid synthase] <=> NADPH + H+ + a 3-oxooctadecanoyl-[acp domain within a fatty acid synthase] (rxn58212)